Compound: O-Methylandrocymbine
KEGG compound C16709

Properties:
* Formula: C22H27NO5
* Exact mass: 385.1889
* Mol weight: 385.45

Reactions:
* Isoandrocymbine + S-Adenosyl-L-methionine <=> O-Methylandrocymbine + S-Adenosyl-L-homocysteine (R08449, EC 2.1.1.-)
* O-Methylandrocymbine <=> N-Formyldemecolcine (R08450)

Pathways:
* Isoquinoline alkaloid biosynthesis (map00950)
* Biosynthesis of alkaloids derived from shikimate pathway (map01063)
* Biosynthesis of secondary metabolites (map01110)

Classification:
* Phytochemical compounds > Alkaloids > Alkaloids derived from tyrosine > Isoquinoline alkaloids

Cross-references:
* PubChem: 96023233
* ChEBI: 80674
* NIKKAJI: J1.013.205C
